ZNF101 (zinc finger protein 101)
Signalling relations curated in SPIKE. Organism: Homo sapiens.

- Interacts with: CALCOCO2 (Y2H) [PMID 16189514]; MDFI (IP) [PMID 16189514, 16713569]